MNXR147422: CDP-diacylglycerol phosphatidylhydrolase

Reaction: CMP + 1,2-diacyl-sn-glycerol 3-phosphate + 2 H(+) = CDP-diacylglycerol + H2O
Mass and charge balanced.
EC numbers: 3.6.1.26 (CDP-diacylglycerol diphosphatase)

The same reaction in each source database:
- ModelSEED rxn06041 (CDP-diacylglycerol phosphatidylhydrolase; CDP-Diacylglycerol pyrophostatase (Ecoli); CDPdiacylglycerol phosphatidylhydrolase; R01797): H2O + CDP-diacylglycerol = CMP + 2 H+ + 1,2-diacyl-sn-glycerol 3-phosphate
